Archaeosine-tRNA biosynthesis in Methanococcus vannielii (strain ATCC 35089 / DSM 1224 / JCM 13029 / OCM 148 / SB)

Class: tRNA modification

Member: tRNA-guanine(15) transglycosylase, gene tgtA (Mevan_1482), UniProt A6USA4, EC 2.4.2.48
  guanosine(15) in tRNA + 7-cyano-7-carbaguanine = 7-cyano-7-carbaguanosine(15) in tRNA + guanine [RHEA:43164]
  Cofactors: Zn(2+)
  Function: Exchanges the guanine residue with 7-cyano-7-deazaguanine (preQ0) at position 15 in the dihydrouridine loop (D-loop) of archaeal tRNAs.
  Evidence for the pathway: by sequence model
